iJN678: Glutamate metabolism
Organism: Synechocystis sp. PCC 6803
8 reactions and 10 genes.

- D-Glutamate ⇌ L-Glutamate in the cytosol. Glutamate racemase (EC 5.1.1.3), encoded by murI.
- ATP + L-Cysteine + L-Glutamate → ADP + Gamma-L-Glutamyl-L-cysteine + H+ + Phosphate in the cytosol. Gamma-glutamylcysteine synthetase (EC 6.3.2.2), encoded by ggt.
- ATP + Gamma-L-Glutamyl-L-cysteine + Glycine → ADP + Reduced glutathione + H+ + Phosphate in the cytosol. Glutathione synthetase (EC 6.3.2.3), encoded by gshB.
- ATP + L-Glutamate + TRNA (Glu) → AMP + L-Glutamyl-tRNA(Glu) + Diphosphate in the cytosol. Glutamyl-tRNA synthetase (EC 6.1.1.17, 6.1.1.24), encoded by gltX.
- ATP + Ammonium + Xanthosine 5'-phosphate → AMP + GMP + 2 H+ + Diphosphate in the cytosol. GMP synthase (EC 6.3.5.2), encoded by guaA.
- D-Fructose 6-phosphate + L-Glutamine → D-Glucosamine 6-phosphate + L-Glutamate in the cytosol. Glutamine-fructose-6-phosphate transaminase (EC 2.6.1.16), encoded by glmS.
- ATP + L-Glutamine + L-Glutamyl-tRNA(Gln) + H2O → ADP + L-Glutaminyl-tRNA(Gln) + L-Glutamate + H+ + Phosphate in the cytosol. Glutamyl-tRNA(Gln) amidotransferase (EC 6.3.5.7), encoded by slr0877 and pet112 and slr0033.
- ATP + Deamino-NAD+ + L-Glutamine + H2O → AMP + L-Glutamate + H+ + NAD+ + Diphosphate in the cytosol. Nicotinate-mononucleotide adenylyltransferase (EC 6.3.5.1), encoded by nadE.